Pathway figure: Huntingtin and Huntingtin-Associated Protein 1 Influence Neuronal Calcium Signaling Mediated by Inositol-(1,4,5) Triphosphate Receptor Type 1
Paper: Huntingtin and Huntingtin-Associated Protein 1 Influence Neuronal Calcium Signaling Mediated by Inositol-(1,4,5) Triphosphate Receptor Type 1. Tie-Shan Tang, et al. Neuron. ;39(2):227-239. PMC3220623, F8

Caption: Glutamate released from corticostriatal projection neurons stimulates NR1A/NR2B NMDAR and mGluR5 receptors on striatal medium spiny neurons (MSNs).(A) In normal MSNs, NMDAR activation triggers Ca2+ influx from extracellular sources. Activation of mGluR5 stimulates phospholipase C (PLC) via a heterotrimeric G protein (G) pathway to generate diacylglycerol (DAG) and inositol triphosphate (InsP3) second messengers. Activation of mGluR5 cooperates with NMDAR activation largely through the actions of DAG, which activates PKC. The InsP3 generated downstream of mGluR5 does not trigger robust Ca2+ release from the endoplasmic reticulum (ER) in response to low levels of glutamate, as InsP3R1 sensitivity to InsP3 is low. The association of Htt with the cytosolic carboxy-terminal tail of the InsP3R1 is weak and with the PSD95-NR1A/NR2B is strong. In this schematic, only the interaction of Htt with the InsP3R1 carboxy-terminal tail is represented. This interaction appears to be stabilized by the presence of HAP1A (labeled as HAP1) in normal MSNs.(B) In MSNs of Huntington’s disease (HD) patients, Httexp perturbs Ca2+signaling via two synergistic mechanisms. Httexp enhances NMDAR function, possibly through decreased interaction with the PSD95-NR1A/NR2B complex. In addition, Httexp strongly binds to InsP3R1 carboxy terminus and sensitizes the InsP3R1 to activation by InsP3. As a result, low levels of glutamate released from corticostriatal projection neurons lead to supranormal Ca2+ influx via NMDAR and Ca2+ release via the InsP3R1. The net result is elevated intracellular Ca2+ levels in MSNs that eventually trigger pathogenic Ca2+-dependent downstream pathways such as increased caspase and calpain activity, increased Htt proteolysis, activation of the apoptotic program, and MSN degeneration.
